SNORD159 (Homo sapiens): relations recorded in Comparative Toxicogenomics Database

SNORD159 is affected by versicolorin A [PMID 32106047].